LINC01586 (Homo sapiens): relations recorded in Comparative Toxicogenomics Database

LINC01586 is affected by 17beta-estradiol [PMID 31614463]; aflatoxin B1 [PMID 30157460]; propofol [PMID 35238236]; triclosan [PMID 30510588].